EC 2.7.1.81: hydroxylysine kinase

Reaction catalysed:
- (5R)-5-hydroxy-L-lysine + GTP = (5R)-5-phosphooxy-L-lysine + GDP + H(+)
Comments:
- Both the natural 5-hydroxy-L-lysine and its 5-epimer act as acceptors.
Class: Transferases (EC 2.-.-.-) > Transferring phosphorus-containing groups (EC 2.7.-.-) > Phosphotransferases with an alcohol group as acceptor (EC 2.7.1.-)
Rhea reactions: (5R)-5-hydroxy-L-lysine + GTP = (5R)-5-phosphooxy-L-lysine + GDP + H(+) (RHEA:19049)

Swiss-Prot proteins (5 in 5 organisms):
- Bos taurus (Bovine): HYKK (A5PJU6)
- Danio rerio (Zebrafish) (Brachydanio rerio): hykk (A8WFT6)
- Homo sapiens (Human): HYKK (A2RU49)
- Mus musculus (Mouse): Hykk (Q5U5V2)
- Xenopus laevis (African clawed frog): hykk (Q6PB06)
